One subsystem of iSF_1195, a genome-scale metabolic model of Shigella flexneri 2a str. 301: 10 reactions and 9 genes.

1. Phosphoribosylpyrophosphate synthetase, EC 2.7.6.1
   ATP + Alpha-D-Ribose 5-phosphate <-> AMP + H+ + 5-Phospho-alpha-D-ribose 1-diphosphate  (cytosol)
   Genes: prsA [SF1210]

2. ATP phosphoribosyltransferase, EC 2.4.2.17
   ATP + 5-Phospho-alpha-D-ribose 1-diphosphate -> Diphosphate + 1-(5-Phosphoribosyl)-ATP  (cytosol)
   Genes: hisG [SF2081]

3. Phosphoribosyl-ATP pyrophosphatase, EC 3.6.1.31
   H2O + 1-(5-Phosphoribosyl)-ATP -> H+ + Diphosphate + 1-(5-Phosphoribosyl)-AMP  (cytosol)
   Genes: hisI [SF2088]

4. Phosphoribosyl-AMP cyclohydrolase, EC 3.5.4.19
   H2O + 1-(5-Phosphoribosyl)-AMP -> 1-(5-Phosphoribosyl)-5-[(5-phosphoribosylamino)methylideneamino]imidazole-4-carboxamide  (cytosol)
   Genes: hisI [SF2088]

5. 1-(5-phosphoribosyl)-5-[(5-phosphoribosylamino)methylideneamino)imidazole-4-carboxamide isomerase, EC 5.3.1.16
   1-(5-Phosphoribosyl)-5-[(5-phosphoribosylamino)methylideneamino]imidazole-4-carboxamide <-> 5-[(5-phospho-1-deoxyribulos-1-ylamino)methylideneamino]-1-(5-phosphoribosyl)imidazole-4-carboxamide  (cytosol)
   Genes: hisA [SF2086]

6. Imidazole-glycerol-3-phosphate synthase, EC 4.1.3.-, 2.4.2.-
   L-Glutamine + 5-[(5-phospho-1-deoxyribulos-1-ylamino)methylideneamino]-1-(5-phosphoribosyl)imidazole-4-carboxamide -> 5-Amino-1-(5-Phospho-D-ribosyl)imidazole-4-carboxamide + D-erythro-1-(Imidazol-4-yl)glycerol 3-phosphate + L-Glutamate + H+  (cytosol)
   Genes: hisH [SF2085] and hisF [SF2087]

7. Imidazoleglycerol-phosphate dehydratase, EC 4.2.1.19
   D-erythro-1-(Imidazol-4-yl)glycerol 3-phosphate -> H2O + 3-(Imidazol-4-yl)-2-oxopropyl phosphate  (cytosol)
   Genes: hisB [SF2084]

8. Histidinol-phosphate transaminase, EC 2.6.1.9
   L-Glutamate + 3-(Imidazol-4-yl)-2-oxopropyl phosphate -> 2-Oxoglutarate + L-Histidinol phosphate  (cytosol)
   Genes: hisC [SF2083]

9. Histidinol-phosphatase, EC 3.1.3.15
   H2O + L-Histidinol phosphate -> L-Histidinol + Phosphate  (cytosol)
   Genes: hisB [SF2084]

10. Histidinol dehydrogenase, EC 1.1.1.23
   H2O + L-Histidinol + 2 NAD+ -> 3 H+ + L-Histidine + 2 NADH  (cytosol)
   Genes: hisD [SF2082]

Genes: hisG, hisD, hisB, hisC, hisH, hisF, hisI, hisA, prsA

Subsystem: Histidine Metabolism